Reaction: (9Z,12Z)-hexadecadienoate + Galactosylglycerol + (5Z,8Z,11Z,14Z,17Z)-eicosapentaenoate = 1,2-Diacyl-3-O-galactosyl-sn-glycerol(20:5(5Z,8Z,11Z,14Z,17Z)/16:2(9Z,12Z)) + 2 H2O
Not balanced or not checked.
Compounds:
- (9Z,12Z)-hexadecadienoate (MNXM1093129; biggM:hd912ea)
- Galactosylglycerol (MNXM1102734; biggM:ggl)
- (5Z,8Z,11Z,14Z,17Z)-eicosapentaenoate (MNXM727959; chebi:58562), C20H29O2, charge -1, SMILES CC/C=C\C/C=C\C/C=C\C/C=C\C/C=C\CCCC(=O)[O-]
- 1,2-Diacyl-3-O-galactosyl-sn-glycerol(20:5(5Z,8Z,11Z,14Z,17Z)/16:2(9Z,12Z)) (MNXM1093379; biggM:mgdg205n3162n4)
- H2O (WATER; mnx:WATER), H2O, charge 0, SMILES [H]O[H]

The same reaction in each source database:
- BiGG: Galactosylglycerol C9H18O8 + 2 H+ + Timnodonic acid C20:5, n-3 + (9Z,12Z)-hexadecadienoate = 2 H2O H2O + 1,2-Diacyl-3-O-galactosyl-sn-glycerol(20:5(5Z,8Z,11Z,14Z,17Z)/16:2(9Z,12Z))

Names: Galactolipid acylhydrolase (MGDG)(20:5(5Z,8Z,11Z,14Z,17Z)/16:2(9Z,12Z))

Source identifiers: BiGG MGDGH_EPA_HDDE_h
MetaNetX MNXR159635
